Automatic matches of the figure's words to Homo sapiens gene names (unchecked): C2, GAPDH, GLC1P, MAL

Caption: The role of TPT in C3 and C4 plants. A) TPT function in photosynthetic TP export and coordination of starch and sucrose biosynthesis in C3 plants. B) TPT function in exporting reducing equivalents and ATP from the chloroplast in C3 plants. C) Functions of TPT in C4 plants. NADP-ME subtype-only parts of pathway are shown in orange. NAD-ME subtype-only parts of pathway are shown in red. D) Cell-type specific transcript abundance of TPT genes among NADP-ME and NAD-ME subtype C4 monocots. Data sources described in Fig. 3. Metabolites are shown in black. Enzymes and transporters are shown in blue. Abbreviations: 1,3BPG, 1,3-bisphosphoglycerate; ADP-Glc, ADP-glucose; BS, bundle sheath; Fruc1,6BP, fructose 1,6-bisphosphate; Fruc6P, fructose 6-phosphate; GAP, glyceraldehyde 3-phosphate; Glc1P, glucose 1-phophate; Glc6P, glucose-6-phophate; M, mesophyll; TPM, transcripts per million; UDP-Glc, UDP-glucose. For other abbreviations see previous figures
Paper: The metabolite transporters of C4 photosynthesis. Oliver Mattinson, et al. Plant Cell. 2025 Nov;37(11). PMC12626647, F4
Pathway figure: TPT in C3 and C4 plants
